A drug group

Class:
  Antiviral
  DG03029  Anti-influenza virus agent

This drug group is Viral uncoating inhibitor.
KEGG drug group DG02841

Members:
  Rimantadine
  D08483  Rimantadine (INN)
  D00901  Rimantadine hydrochloride (USP)  <US>
  Amantadine
  D07441  Amantadine (INN)
  D00777  Amantadine hydrochloride (JP18/USP)  <JP/US>
